NrdR regulon
Thermosipho africanus TCF52B, RegPrecise 3

Biological process: Deoxyribonucleotide biosynthesis
Effector: Deoxyribonucleotides
Regulator family: NrdR
Regulator locus tag: THA_1521
Regulog: NrdR - Thermotogales
Regulator type: Transcription factor
Regulation mode: repressor
Size: 3 genes in 1 operons
Method: comparative genomics reconstruction; positions are relative to the first gene's start codon

Regulated operons:
Operon nrdD-nrdG-nrdJ
  Sites: AAACTATATATTGTAT at -91 (score 5.3); ATACAATATATTGTGG at -59 (score 5.5)
  nrdD (THA_677): Anaerobic ribonucleoside-triphosphate reductase (EC 1.17.4.2)
  nrdG (THA_676): Anaerobic ribonucleoside-triphosphate reductase-activating protein
  nrdJ (THA_675): B12-dependent ribonucleotide reductase (EC 1.17.4.1)
